MNXR115905: glyceraldehyde-3-phosphate dehydrogenase (NAD(P)+) (phosphorylating)

Reaction: (2R)-3-phospho-glyceroyl phosphate + NAD(P)H = D-glyceraldehyde 3-phosphate + NAD(P) + phosphate
Not balanced or not checked.
Compounds:
- (2R)-3-phospho-glyceroyl phosphate (MNXM1364464; chebi:57604), C3H4O10P2, charge -4, SMILES O=C(OP(=O)([O-])[O-])[C@H](O)COP(=O)([O-])[O-]
- NAD(P)H (MNXM162231; metacycM:NADH-P-OR-NOP), C21H26N7O14P2*, charge -2, SMILES [*]O[C@@H]1[C@H](O)[C@@H](COP(=O)([O-])OP(=O)([O-])OC[C@H]2O[C@@H](N3C=CCC(C(N)=O)=C3)[C@H](O)[C@@H]2O)O[C@H]1N1C=NC2=C1N=CN=C2N
- D-glyceraldehyde 3-phosphate (MNXM1372045; chebi:59776), C3H5O6P, charge -2, SMILES O=C[C@H](O)COP(=O)([O-])[O-]
- NAD(P) (MNXM137; metacycM:NAD-P-OR-NOP), C21H25N7O14P2*, charge -1, SMILES [*]O[C@@H]1[C@H](O)[C@@H](COP(=O)([O-])OP(=O)([O-])OC[C@H]2O[C@@H]([N+]3=CC=CC(C(N)=O)=C3)[C@H](O)[C@@H]2O)O[C@H]1N1C=NC2=C(N)N=CN=C21
- phosphate (MNXM9; chebi:43474), HO4P, charge -2, SMILES [H]OP(=O)([O-])[O-]
EC numbers: 1.2.1.59 (glyceraldehyde-3-phosphate dehydrogenase (NAD(P)(+)) (phosphorylating))

The same reaction in each source database:
- MetaCyc GAPDHSYNEC-RXN: D-glyceraldehyde 3-phosphate + phosphate + NAD(P)+ <=> 3-phospho-D-glyceroyl phosphate + NAD(P)H + H+
- ModelSEED rxn19761 (glyceraldehyde-3-phosphate dehydrogenase (NAD(P)+) (phosphorylating); D-glyceraldehyde 3-phosphate:NAD(P)+ oxidoreductase (phosphorylating); GAPDHSYNEC-RXN.c; glyceraldehyde-3-phosphate dehydrogenase (NAD(P)) (phosphorylating); triosephosphate dehydrogenase (NAD(P))): Phosphate + Glyceraldehyde3-phosphate + NAD-P-OR-NOP = H+ + 1,3-Bisphospho-D-glycerate + NADH-P-OR-NOP
